# CBFA2/RNUX1 translocation partner 1
KEGG ortholog K10053
Symbol: RUNX1T1, CBFA2T1

[Pathways]
Pathways in cancer (map05200)
Transcriptional misregulation in cancer (map05202)
Acute myeloid leukemia (map05221)

[Functional classification]
KEGG Orthology (KO) > Brite Hierarchies > Protein families: signaling and cellular processes > Domain-containing proteins not elsewhere classified
Domain-containing proteins not elsewhere classified > Zinc finger domain-containing proteins > MYND-type zinc finger domain-containing proteins

[Genes in model organisms]
Homo sapiens (human): RUNX1T1
Mus musculus (house mouse): Runx1t1
Rattus norvegicus (rat): Runx1t1
Danio rerio (zebrafish): runx1t1

[References]
Wolford JK and Prochazka M. Structure and expression of the human MTG8/ETO gene. Gene 212:103-9 (1998) PMID:9661669
